Glutathione biosynthesis in Enterococcus faecalis (strain ATCC 700802 / V583)

Class: Sulfur metabolism

Sub-pathway: glutathione from L-cysteine and L-glutamate
Step 1 of 2: Glutathione biosynthesis bifunctional protein GshAB, gene gshAB (EF_3089), UniProt Q82ZG8, EC 6.3.2.2, 6.3.2.3
  L-cysteine + L-glutamate + ATP = gamma-L-glutamyl-L-cysteine + ADP + phosphate + H(+) [RHEA:13285]
  gamma-L-glutamyl-L-cysteine + glycine + ATP = glutathione + ADP + phosphate + H(+) [RHEA:13557]
  Cofactors: Mg(2+), Mn(2+)
  Function: Synthesizes glutathione from L-glutamate and L-cysteine via gamma-L-glutamyl-L-cysteine.
  Evidence for the pathway: by sequence model
Step 2 of 2: Glutathione biosynthesis bifunctional protein GshAB, gene gshAB (EF_3089), UniProt Q82ZG8, EC 6.3.2.2, 6.3.2.3
  L-cysteine + L-glutamate + ATP = gamma-L-glutamyl-L-cysteine + ADP + phosphate + H(+) [RHEA:13285]
  gamma-L-glutamyl-L-cysteine + glycine + ATP = glutathione + ADP + phosphate + H(+) [RHEA:13557]
  Cofactors: Mg(2+), Mn(2+)
  Function: Synthesizes glutathione from L-glutamate and L-cysteine via gamma-L-glutamyl-L-cysteine.
  Evidence for the pathway: by sequence model
